SPON2
Organism: Homo sapiens
Identifier: Q9BUD6
Protein name: Spondin-2

Regulation collected from pathway and interaction resources:
- AR (Androgen receptor) regulates transcription of SPON2 [HTRIdb; PMID 20610535]
- hsa-miR-328-5p targets the mRNA of SPON2 [miRTarBase; PMID 36153414]
- Binding partners, no direction known: KRT31 [HuRI, IntAct; PMID 25416956, 32296183]

Intercellular roles and location: ecm, extracellular, intracellular, ligand, secreted